Organism: Oncorhynchus mykiss (Rainbow trout) (Salmo gairdneri)

Member: N-acylneuraminate cytidylyltransferase, gene cmas, UniProt Q90WG6, EC 2.7.7.43
  an N-acylneuraminate + CTP => a CMP-N-acyl-beta-neuraminate + diphosphate [RHEA:11344] PMID:11479279
  N-acetylneuraminate + CTP => CMP-N-acetyl-beta-neuraminate + diphosphate [RHEA:80843] PMID:11479279
  Location: Nucleus
  Evidence for the pathway: experimental (PMID:11479279)

Pathway: N-acetylneuraminate metabolism (amino-sugar metabolism) in Oncorhynchus mykiss (Rainbow trout) (Salmo gairdneri).
